One subsystem of iCstr1054FB23 (BioModels MODEL2304270001), a genome-scale metabolic model of Corynebacterium striatum: 2 reactions and 4 genes.

1. Acetolactate synthase, EC 2.2.1.6
   H+ + 2 Pyruvate → (S)-2-Acetolactate + CO2  (default)
   Genes: I6I11_12895 or (I6I11_01720 and I6I11_01725)
   Rhea 25249, 25250; KEGG R00226; MetaNetX MNXR95271

2. Acetolactate decarboxylase, EC 4.1.1.5
   (S)-2-Acetolactate + H+ → R Acetoin + CO2  (default)
   Genes: I6I11_12455
   Rhea 21580, 21581; KEGG R02948; MetaNetX MNXR95270

Genes: I6I11_12455, I6I11_12895, I6I11_01720, I6I11_01725

Subsystem: C5-Branched dibasic acid metabolism